Pathway: phosphatidylethanolamine biosynthesis
Organism: Arabidopsis thaliana (Mouse-ear cress)

Class: Phospholipid metabolism

Sub-pathway: phosphatidylethanolamine from CDP-diacylglycerol
Step 1 of 2: L-serine--phosphatidylethanolamine / L-serine--phosphatidylcholine phosphatidyltransferase, gene PSS1 (At1g15110), UniProt F4HXY7, EC 2.7.8.29
  a 1,2-diacyl-sn-glycero-3-phosphoethanolamine + L-serine => a 1,2-diacyl-sn-glycero-3-phospho-L-serine + ethanolamine [RHEA:27606] PMID:21554450
  a 1,2-diacyl-sn-glycero-3-phosphocholine + L-serine => a 1,2-diacyl-sn-glycero-3-phospho-L-serine + choline [RHEA:45088] PMID:21554450
  Location: Endoplasmic reticulum membrane; Multi-pass membrane protein. Nucleus envelope
  Evidence for the pathway: experimental (PMID:21554450)
Step 2 of 2: Phosphatidylserine decarboxylase proenzyme 1, mitochondrial, gene PSD1 (At4g16700), UniProt Q84V22, EC 4.1.1.65
  a 1,2-diacyl-sn-glycero-3-phospho-L-serine + H(+) = a 1,2-diacyl-sn-glycero-3-phosphoethanolamine + CO2 [RHEA:20828] PMID:12857846
  Cofactors: pyruvate
  Location: [Phosphatidylserine decarboxylase 1 beta chain]: Mitochondrion. Mitochondrion inner membrane; Single-pass membrane protein; Intermembrane side. [Phosphatidylserine decarboxylase 1 alpha chain]: Mitochondrion. Mitochondrion inner membrane; Peripheral membrane protein; Intermembrane side
  Function: Catalyzes the formation of phosphatidylethanolamine (PtdEtn) from phosphatidylserine (PtdSer). Plays a central role in phospholipid metabolism and in the interorganelle trafficking of phosphatidylserine. Contributes only to a minor proportion of PtdEtn production.
  Evidence for the pathway: curator inference (PMID:12857846)
Step 2 of 2: Phosphatidylserine decarboxylase proenzyme 2, gene PSD2 (At5g57190), UniProt F4KAK5, EC 4.1.1.65
  a 1,2-diacyl-sn-glycero-3-phospho-L-serine + H(+) = a 1,2-diacyl-sn-glycero-3-phosphoethanolamine + CO2 [RHEA:20828]
  Cofactors: pyruvate
  Location: Vacuole membrane; Peripheral membrane protein
  Function: Catalyzes the formation of phosphatidylethanolamine (PtdEtn) from phosphatidylserine (PtdSer). Plays a central role in phospholipid metabolism and in the interorganelle trafficking of phosphatidylserine. Contributes only to a minor proportion of PtdEtn production.
  Evidence for the pathway: by sequence model
Step 2 of 2: Phosphatidylserine decarboxylase proenzyme 3, gene PSD3 (At4g25970), UniProt A4GNA8, EC 4.1.1.65
  a 1,2-diacyl-sn-glycero-3-phospho-L-serine + H(+) = a 1,2-diacyl-sn-glycero-3-phosphoethanolamine + CO2 [RHEA:20828]
  Cofactors: pyruvate
  Location: Endoplasmic reticulum membrane; Lipid-anchor
  Evidence for the pathway: by sequence model

Sub-pathway: phosphatidylethanolamine from ethanolamine
Step 1 of 3: Probable ethanolamine kinase, gene EMB1187 (At2g26830), UniProt O81024, EC 2.7.1.82
  ethanolamine + ATP = phosphoethanolamine + ADP + H(+) [RHEA:13069]
Step 2 of 3: Ethanolamine-phosphate cytidylyltransferase, gene PECT1 (At2g38670), UniProt Q9ZVI9, EC 2.7.7.14
  phosphoethanolamine + CTP + H(+) => CDP-ethanolamine + diphosphate [RHEA:24592] PMID:17189343
  Location: Mitochondrion outer membrane; Single-pass membrane protein
  Function: Plays an important role in the biosynthesis of the phospholipid phosphatidylethanolamine. Catalyzes the formation of CDP-ethanolamine. Essential for early embryonic development.
  Evidence for the pathway: curator inference
Step 3 of 3: Choline/ethanolaminephosphotransferase 1, gene AAPT1 (At1g13560), UniProt O82567, EC 2.7.8.1, 2.7.8.2
  CDP-ethanolamine + a 1,2-diacyl-sn-glycerol = a 1,2-diacyl-sn-glycero-3-phosphoethanolamine + CMP + H(+) [RHEA:32943]
  CDP-choline + a 1,2-diacyl-sn-glycerol = a 1,2-diacyl-sn-glycero-3-phosphocholine + CMP + H(+) [RHEA:32939]
  Cofactors: Mg(2+), Mn(2+)
  Location: Membrane; Multi-pass membrane protein
  Function: Catalyzes both phosphatidylcholine and phosphatidylethanolamine biosynthesis from CDP-choline and CDP-ethanolamine, respectively. Has a higher cholinephosphotransferase activity than ethanolaminephosphotransferase activity.
Step 3 of 3: Choline/ethanolaminephosphotransferase 2, gene AAPT2 (At3g25585), UniProt O82568, EC 2.7.8.1, 2.7.8.2
  CDP-ethanolamine + a 1,2-diacyl-sn-glycerol = a 1,2-diacyl-sn-glycero-3-phosphoethanolamine + CMP + H(+) [RHEA:32943]
  CDP-choline + a 1,2-diacyl-sn-glycerol = a 1,2-diacyl-sn-glycero-3-phosphocholine + CMP + H(+) [RHEA:32939]
  Cofactors: Mg(2+), Mn(2+)
  Location: Membrane; Multi-pass membrane protein
  Function: Catalyzes both phosphatidylcholine and phosphatidylethanolamine biosynthesis from CDP-choline and CDP-ethanolamine, respectively. Has a higher cholinephosphotransferase activity than ethanolaminephosphotransferase activity.
